dimerumic acid
Mus musculus, Comparative Toxicogenomics Database, MeSH C552122

Dimerumic acid results in decreased expression of mRNA:
- Acta2, Ager, Col1a1, Pdgfrb (PMID 24036144)

Dimerumic acid results in increased activity of protein:
- Gclc, Nfe2l2 (PMID 24036144)

Dimerumic acid results in increased expression of mRNA:
- Gclc (PMID 24036144)

Interactions in context:
- NFE2L2 protein affects the reaction [dimerumic acid results in decreased expression of ACTA2 mRNA] (PMID 24036144)
- NFE2L2 protein affects the reaction [dimerumic acid results in decreased expression of AGER mRNA] (PMID 24036144)
- NFE2L2 protein affects the reaction [dimerumic acid results in decreased expression of COL1A1 mRNA] (PMID 24036144)
- NFE2L2 protein affects the reaction [dimerumic acid results in increased expression of GCLC mRNA] (PMID 24036144)
- NFE2L2 protein affects the reaction [dimerumic acid results in decreased expression of PDGFRB mRNA] (PMID 24036144)

Effects on cell and tissue processes:
- dimerumic acid results in decreased cellular response to oxidative stress, in Hepatic Stellate Cells (PMID 24036144)
- dimerumic acid results in decreased collagen biosynthetic process, in Hepatic Stellate Cells (PMID 24036144)
